EC 4.6.1.25: bacteriophage T4 restriction endoribonuclease RegB (BRENDA)

Protein in Tequatrovirus T4: regB (P13312) [Odaert 2007, Sanson 2000, Saida 2003, Saïda 2003, Sanson 1995, Saida 2004, Juskauskas 2022]
Natural substrates and products in Tequatrovirus T4: a [pre-mRNA]-containing guanosine-adenosine + H2O -> a 5'-hydroxy-guanosine-[premRNA fragment] + a [pre-mRNA fragment]-3'-adenosine-3'-phosphate (the enzyme participates in the bacteriophage T4 life cycle by favoring early messenger RNA breakdown. It specifically cleaves GGAG sequences found in intergenic regions, mainly in translation initiation sites) [Odaert 2007]; a [pre-mRNA]-containing guanosine-adenosine + H2O -> a 5'-hydroxy-guanosine-[premRNA fragment] + a [pre-mRNA fragment]-3'-adenosine-3'-phosphate (the enzyme is necessary for the degradation of early but not middle or late mRNAs. The synthesis of several early proteins is down-regulated, probably as a consequence of RegB cleavages in the Shine-Dalgarno sequence of these genes. The synthesis of several other proteins is up-regulated, suggesting that processing by RegB might improve translation by changing the conformation of a transcript) [Sanson 2000]; a [pre-mRNA]-containing guanosine-adenosine + H2O -> a 5'-hydroxy-guanosine-[premRNA fragment] + a [pre-mRNA fragment]-3'-adenosine-3'-phosphate (the enzyme controls the expression of a number of phage early genes. It cleaves early mRNAs between Ap and Gp at one specific GpGpApGp site) [Saida 2003]; a [pre-mRNA]-containing guanosine-adenosine + H2O -> a 5' hydroxy-guanosine-[pre-mRNA fragment] + a [pre-mRNA fragment]-3'-adenosine-3'-phosphate [Sanson 1995, Saida 2004]
Substrates and products in Tequatrovirus T4: a [pre-mRNA]-containing guanosine-adenosine + H2O -> a 5'-hydroxy-guanosine-[premRNA fragment] + a [pre-mRNA fragment]-3'-adenosine-3'-phosphate (the enzyme specifically cleaves GGAG sequences found in intergenic regions, mainly in translation initiation sites) [Odaert 2007]; a [pre-mRNA]-containing guanosine-adenosine + H2O -> a 5'-hydroxy-guanosine-[premRNA fragment] + a [pre-mRNA fragment]-3'-adenosine-3'-phosphate (the enzyme cleaves early mRNAs between Ap and Gp at one specific specific GpGpApGp site. Many intergenic GGAG motifs, including Shine-Dalgarno sequences, are not substrates for RegB) [Sanson 2000]; a [pre-mRNA]-containing guanosine-adenosine + H2O -> a 5'-hydroxy-guanosine-[premRNA fragment] + a [pre-mRNA fragment]-3'-adenosine-3'-phosphate (the enzyme cleaves early mRNAs between Ap and Gp at one specific GpGpApGp site. It produces a cyclic 2',3'-phosphodiester product) [Saida 2003]; GGUGCGAGAAAACGGAGCACC + H2O -> GGUGCGAGAAAACGG + AGCACC (i.e. Selex22tb RNA. The enzyme produces a cyclic 2',3'-phosphodiester product) [Saida 2003]; a [pre-mRNA]-containing guanosine-adenosine + H2O -> a 5' hydroxy-guanosine-[pre-mRNA fragment] + a [pre-mRNA fragment]-3'-adenosine-3'-phosphate (the sequence-specific endoribonuelease RegB introduces cuts in early phage messenger RNAs. In most cases, cutting takes place in the middle of the tetranacleotide GGAG. Efficient cleavages occur in the motifs located in intergenic regions, some of them being Shine-Dalgamo sequences. When located in a coding sequence, this tetranucleotide is poorly recognized or not at all) [Sanson 1995]; a [pre-mRNA]-containing guanosine-adenosine + H2O -> a 5' hydroxy-guanosine-[pre-mRNA fragment] + a [pre-mRNA fragment]-3'-adenosine-3'-phosphate (the enzyme cleaves with an almost absolute specificity its RNA substrate in the middle of the GGAG tetranucleotide mainly found in the Shine-Dalgarno sequence) [Saida 2004]
Cofactors in Tequatrovirus T4: during T4 phage infection, S1 host protein acts as a cofactor of the T4 phage RegB endoribonuclease. S1 binds RNA substrates and promotes cleavage by RegB of the partially structured AG-rich RNAs and unstructured RNA having an 11-nucleotide-conserved sequence. The minimal domain combination required for stimulation of RegB nuclease is D4-D5, whereas the peptide containing all C-terminal domains (D3-D4-D5-D6) stimulates RegB to the same extent as the full-length protein [Juskauskas 2022]
Activators (+) in Tequatrovirus T4: ribosomal 30 S subunit (the activity of the enzyme (RegB) is very low but can be enhanced up to 100fold by the ribosomal 30 S subunit or by ribosomal protein S1) [Odaert 2007]; ribosomal protein S1 (the activity of the enzyme (RegB) is very low but can be enhanced up to 100fold by the ribosomal 30 S subunit or by ribosomal protein S1) [Odaert 2007]; Escherichia coli host ribosomal protein S1 (S1 acts as a cofactor of the T4 phage RegB endoribonuclease. S1 binds RNA substrates and promotes cleavage by RegB. Direct interaction between phage T4 protein RIII and Escherichia coli host ribosomal protein S1 inhibits endoribonuclease RegB activation. The 70 kDa RIII protein mainly targets the 5th domain of S1. RIII interacts with S1 at a molar ratio of 1:1) [Juskauskas 2022]
Inhibitors (-) in Tequatrovirus T4: phage T4 protein RIII (direct interaction between phage T4 protein RIII and Escherichia coli host ribosomal protein S1 inhibits endoribonuclease RegB activation. The 70 kDa RIII protein mainly targets the 5th domain of S1. RIII interacts with S1 at a molar ratio of 1:1) [Juskauskas 2022]
Function in Tequatrovirus T4: physiological function (the enzyme participates in the bacteriophage T4 life cycle by favoring early messenger RNA breakdown) [Odaert 2007]; physiological function (the enzyme is necessary for the degradation of early but not middle or late mRNAs. The synthesis of several early proteins is down-regulated, probably as a consequence of RegB cleavages in the Shine-Dalgarno sequence of these genes. TRegB also regulates the translation of several prereplicative genes) [Sanson 2000]; physiological function (the enzyme controls the expression of a number of phage early genes) [Saida 2003]; physiological function (inactivates a sub-class of early mRNA by cleaving Shine-Dalgamo sequences, and (ii) it is necessary for the degradation of early mRNAs, but not of middle and late mRNAs) [Sanson 1995]; the recombinant protein RIII of T4 copurifies with the host ribosomal protein S1 in stoichiometric amounts [Juskauskas 2022]; physiological function (protein RIII is known as a cytoplasmic antiholin, which plays a role in the lysis inhibition function of T4. Protein RIII also acts as a viral effector protein mainly targeting Escherichia coli host S1 RNA-binding domains that are central for all the activities of this multifunctional protein. ribosomal protein S1 is the largest (61 kDa) flexible protein of the ribosome complex. The S1-RIII interaction prevents the S1-dependent activation of endoribonuclease RegB. During T4 phage infection, S1 acts as a cofactor of the T4 phage RegB endoribonuclease. S1 binds RNA substrates and promotes cleavage by RegB of the partially structured AG-rich RNAs and unstructured RNA having an 11-nucleotide-conserved sequence. The minimal domain combination required for stimulation of RegB nuclease is D4-D5, whereas the peptide containing all C-terminal domains (D3-D4-D5-D6) stimulates RegB to the same extent as the full-length protein. The activity of RNase RegB is limited to the early period of T4 infection, it is deactivated by protein RIII) [Juskauskas 2022]
Variants in Tequatrovirus T4: D51G (mutant form loses toxicity when expressed in Escherichia coli from standard expression vectors) [Odaert 2007]; E105A (mutant form loses toxicity when expressed in Escherichia coli from standard expression vectors) [Odaert 2007]; E19A (mutation lowers toxicity without completely abolishing it when expressed in Escherichia coli from standard expression vectors) [Odaert 2007]; E19V (mutation lowers toxicity without completely abolishing it when expressed in Escherichia coli from standard expression vectors) [Odaert 2007]; E21V (mutation has no influence on toxicity when expressed in Escherichia coli from standard expression vectors) [Odaert 2007]; R11Q (mutant form loses toxicity when expressed in Escherichia coli from standard expression vectors) [Odaert 2007]; R56L (mutant form loses toxicity when expressed in Escherichia coli from standard expression vectors) [Odaert 2007]; H42A (the mutant enzyme cleaves the substrate with a rate similar to that of the wild-type enzyme) [Saida 2003]; H48A (mutation completely abolishes activity without changing its ability to bind the substrate or affecting its overall structure) [Saida 2003]; H68A (mutation significantly reduces RegB activity without changing its ability to bind the substrate or affecting its overall structure) [Saida 2003]; H73A (the mutant enzyme cleaves the substrate with a rate similar to that of the wild-type enzyme) [Saida 2003]; R52L (inactive mutant enzyme) [Saida 2003]; H48A (mutant enzyme binds its RNA substrate with the same affinity as the wild type protein. The beta-sheet content of the RegB H48A secondary structure is probably poor but not nil) [Saida 2004]; construction of a T4 DELTAregB single mutant and a T4 DELTArIIIDELTAregB double mutant [Juskauskas 2022]
Thermal stability in Tequatrovirus T4: 25 °C (stable for several days) [Saida 2003]; 32 °C (1.2 mM samples of RegB H48A precipitate at 32.5°C within 18 h. In the presence of sodium citrate molecules no visible precipitation after a 3 days-incubation) [Saida 2004]
Cloning in Tequatrovirus T4: expression in Escherichia coli strain BL21(DE3)-pLysS, transformed with plasmid pEH48A. RegB is highly toxic to Escherichia coli, preventing its overproduction from standard expression vectors [Odaert 2007]; the wild-type RegB protein and the four histidine-to-alanine mutants are expressed in Escherichia coli strain XL1-Blue using the phage lCE6 induction system [Saida 2003]; by coupling the toxic restriction endoribonuclease RegB, from the bacteriophage T4, to the prokaryotic T7 and the eukaryotic GAL1 promoters, a two-function plasmid called pTOXR-1 is constructed. This plasmid is a zero-background cloning vector. It allows an efficient positive selection of recombinant plasmids without the need to completely digest, dephosphorylate, or purify the vector prior to the ligation step. The pTOXR-1 positive selection system requires no special Escherichia coli strains, no special culture media, and no addition of inducer to the selective plates. In addition, since this vector carries all signals required for both prokaryotic and eukaryotic expression, it allows the overproduction of heterologous proteins, fused to a polyhistidine tag, in the bacterium Escherichia coli and in the yeast Saccharomyces cerevisiae from a single plasmid. Hence, this vector may be a useful time-saving tool for onestep cloning and versatile protein expression in bacteria and yeast [Saïda 2003]; expression in Saccharomyces cerevisiae [Saida 2004]; recombinant expression of wild-type an dmutant enzymes in Escherichia coli strain BL21 (DE3), subcloning in Escherichia coli strain DH10B [Juskauskas 2022]
Names used in Tequatrovirus T4: RegB [Odaert 2007, Sanson 1995, Saida 2004, Juskauskas 2022]; endoribonuclease RegB [Sanson 2000, Saida 2003, Juskauskas 2022]; restriction ribonuclease RegB [Saïda 2003]; RegB endoribonuclease [Juskauskas 2022]

References:
[Odaert 2007] Odaert, B.; Saida, F.; Aliprandi, P.; Durand, S.; Crechet, J.B.; Guerois, R.; Laalami, S.; Uzan, M.; Bontems, F. Structural and functional studies of RegB, a new member of a family of sequence-specific ribonucleases involved in mRNA inactivation on the ribosome (2007), J. Biol. Chem., 282, 2019-2028 .
[Sanson 2000] Sanson, B.; Hu, R.M.; Troitskayadagger, E.; Mathy, N.; Uzan, M. Endoribonuclease RegB from bacteriophage T4 is necessary for the degradation of early but not middle or late mRNAs (2000), J. Mol. Biol., 297, 1063-1074 .
[Saida 2003] Saida, F.; Uzan, M.; Bontems, F. The phage T4 restriction endoribonuclease RegB a cyclizing enzyme that requires two histidines to be fully active (2003), Nucleic Acids Res., 31, 2751-2758 .
[Saïda 2003] Saïda, F.; Uzan, M.; Lallemand, J.; Bontems, F. New system for positive selection of recombinant plasmids and dual expression in yeast and bacteria based on the restriction ribonuclease RegB (2003), Biotechnol. Prog., 19, 727-733 .
[Sanson 1995] Sanson, B.; Uzan, M. Post-transcriptional controls in bacteriophage T4 roles of the sequence-specific endoribonuclease RegB (1995), FEMS Microbiol. Rev., 17, 141-150 .
[Saida 2004] Saida, F.; Odaert, B.; Uzan, M.; Bontems, F. First structural investigation of the restriction ribonuclease RegB NMR spectroscopic conditions, 13C/15N double-isotopic labelling and two-dimensional heteronuclear spectra (2004), Protein Expr. Purif., 34, 158-165 .
[Juskauskas 2022] Juskauskas, A.; Zajanckauskaite, A.; Meskys, R.; Ger, M.; Kaupinis, A.; Valius, M.; Truncaite, L. Interaction between phage T4 protein RIII and host ribosomal protein S1 inhibits endoribonuclease RegB activation (2022), Int. J. Mol. Sci., 23, 9483.